mmu-miR-23a-3p
Mus musculus, miRTarBase

Content: experimentally tested microRNA to target interactions; genes are those of the organism named

Repressed targets with strong evidence (19):
- Apaf1 (apoptotic peptidase activating factor 1): Luciferase reporter assay, qRT-PCR, Western blot; PMID 27898407
- Bax (BCL2-associated X protein): Luciferase reporter assay; PMID 25057207
- Bbc3 (BCL2 binding component 3): Luciferase reporter assay; PMID 25057207
- Celf1 (CUGBP, Elav-like family member 1): Luciferase reporter assay, qRT-PCR, Western blot; PMID 20299448
- Fas (Fas cell surface death receptor): FACS, Luciferase reporter assay, qRT-PCR (site augaaauuuguauuaaaugugaa, auguaauuuguauuaaaugugaa); PMID 24356489
- Foxo3 (forkhead box O3): Luciferase reporter assay, Western blotting, qRT-PCR; PMID 31680314
- Jak1 (Janus kinase 1): Western blot; PMID 26540574
- Lmnb1 (lamin B1): Luciferase reporter assay, Western blot (site AUUUUUGUAUUUCCUUUAUGUGAAUUUU, AUCCAUACACGUUGUAAGAUGUGAAUUAUUGACA); PMID 19259393
- Mtss1 (MTSS I-BAR domain containing 1): Immunohistochemistry, Luciferase reporter assay, qRT-PCR, Western blot (site AUUCAAUGUAGAAAGAAUGUGAC); PMID 22628407
- Pmaip1 (phorbol-12-myristate-13-acetate-induced protein 1): Luciferase reporter assay; PMID 25057207
- Pou4f2 (POU domain, class 4, transcription factor 2): Northern blot, qRT-PCR, Western blot, GFP reporter assay (site AACAAUUCCGGUAAAUGUGA, AGAGUUGAUGCUUAAUGUGA); PMID 17490655
- Pten (phosphatase and tensin homolog): Luciferase reporter assay, Western blotting, qRT-PCR; PMID 31680314
- Runx2 (runt related transcription factor 2): Luciferase reporter assay, Western blot (site CUUCAGGCAUAAUGUGAU, CAUAACGGTU); PMID 20980664
- Smad5 (SMAD family member 5): qRT-PCR, Western blot; PMID 25476774
- Stat1 (signal transducer and activator of transcription 1): Luciferase reporter assay, Next Generation Sequencing (NGS), qRT-PCR, Western blot (site AUGUGAA); PMID 27783036
- Stat6 (signal transducer and activator of transcription 6): Western blot; PMID 26540574
- Sumf1 (sulfatase modifying factor 1): Western blotting (site CCCAAGCCUUCAAAGAAUGUGAA); PMID 31990124
- Tnfaip3 (tumor necrosis factor, alpha-induced protein 3): Luciferase reporter assay, qRT-PCR, Western blot; PMID 25832477; Western blot, Luciferase reporter assay; PMID 26540574
- Tox (thymocyte selection-associated high mobility group box): Luciferase reporter assay, qRT-PCR, Flow cytometry; PMID 31844658

Weak evidence from HITS-CLIP, PMID 19536157 (1):
- Ms4a4c (membrane-spanning 4-domains, subfamily A, member 4C)

Weak evidence from HITS-CLIP, PMID 21258322 (5):
- Itpk1 (inositol 1,3,4-triphosphate 5/6 kinase)
- Fbxl17 (F-box and leucine-rich repeat protein 17)
- Nrp2 (neuropilin 2)
- Mbd4 (methyl-CpG binding domain protein 4)
- Ptpre (protein tyrosine phosphatase receptor type E)

Weak evidence from HITS-CLIP, PMID 23142080 (4):
- Hycc2 (hyccin PI4KA lipid kinase complex subunit 2)
- Rbm44 (RNA binding motif protein 44)
- Hspa12a (heat shock protein family A (Hsp70) member 12A)
- Pde10a (phosphodiesterase 10A)

Weak evidence from HITS-CLIP, PMID 25083871 (6):
Il17ra, Lrch1, Tgfb2, Magea5, Zfp488, Gprasp3

Weak evidence from HITS-CLIP, PMID 26203562 (1):
Map7d1
